Pathway: ubiquinone biosynthesis
Organism: Nitrosomonas eutropha (strain DSM 101675 / C91 / Nm57)

Class: Cofactor biosynthesis

Member: 3-demethoxyubiquinol 3-hydroxylase, gene coq7 (Neut_0447), UniProt Q0AIU7, EC 1.14.99.60
  a 5-methoxy-2-methyl-3-(all-trans-polyprenyl)benzene-1,4-diol + AH2 + O2 = a 3-demethylubiquinol + A + H2O [RHEA:50908]
  Cofactors: Fe cation
  Location: Cell membrane; Peripheral membrane protein
  Function: Catalyzes the hydroxylation of 2-nonaprenyl-3-methyl-6-methoxy-1,4-benzoquinol during ubiquinone biosynthesis.
  Evidence for the pathway: by sequence model
Member: 4-hydroxybenzoate octaprenyltransferase, gene ubiA (Neut_1128), UniProt Q0AGZ9, EC 2.5.1.39
  all-trans-octaprenyl diphosphate + 4-hydroxybenzoate = 4-hydroxy-3-(all-trans-octaprenyl)benzoate + diphosphate [RHEA:27782]
  Cofactors: Mg(2+)
  Location: Cell inner membrane; Multi-pass membrane protein
  Function: Catalyzes the prenylation of para-hydroxybenzoate (PHB) with an all-trans polyprenyl group. Mediates the second step in the final reaction sequence of ubiquinone-8 (UQ-8) biosynthesis, which is the condensation of the polyisoprenoid side chain with PHB, generating the first membrane-bound Q intermediate 3-octaprenyl-4-hydroxybenzoate.
  Evidence for the pathway: by sequence model
Member: Probable chorismate pyruvate-lyase, gene ubiC (Neut_1129), UniProt Q0AGZ8, EC 4.1.3.40
  chorismate = 4-hydroxybenzoate + pyruvate [RHEA:16505]
  Location: Cytoplasm
  Function: Removes the pyruvyl group from chorismate, with concomitant aromatization of the ring, to provide 4-hydroxybenzoate (4HB) for the ubiquinone pathway.
  Evidence for the pathway: by sequence model
Member: 3-octaprenyl-4-hydroxybenzoate carboxy-lyase, gene ubiD (Neut_1127), UniProt Q0AH00, EC 4.1.1.98
  a 4-hydroxy-3-(all-trans-polyprenyl)benzoate + H(+) = a 2-(all-trans-polyprenyl)phenol + CO2 [RHEA:41680]
  Cofactors: prenylated FMN, Mn(2+)
  Location: Cell membrane; Peripheral membrane protein
  Function: Catalyzes the decarboxylation of 3-octaprenyl-4-hydroxy benzoate to 2-octaprenylphenol, an intermediate step in ubiquinone biosynthesis.
  Evidence for the pathway: by sequence model
